Morrbid mouse PMID:31138702
GO-CAM causal activity model. Organism: Mus musculus.
Gene products: Bcl2l11, Morrbid

Activities in causal order:
1. activity of Morrbid
   is causally upstream of or within response to virus
2. activity of Morrbid [mutant phenotype: PMID 31138702]
   is causally upstream of or within step 3 (T cell receptor signaling pathway) [mutant phenotype: PMID 31138702]
3. T cell receptor signaling pathway
   happens during: response to virus [PMID 31138702]
4. activity of Morrbid [mutant phenotype: PMID 31138702]
   is causally upstream of or within step 5 (response to type I interferon) [mutant phenotype: PMID 31138702]
5. response to type I interferon
   happens during: response to virus [PMID 31138702]
6. activity of Morrbid [mutant phenotype: PMID 31138702]
   is causally upstream of or within step 7 (cell growth) [mutant phenotype: PMID 31138702]
7. cell growth
   occurs in: T cell [PMID 31138702]
8. activity of Morrbid [mutant phenotype: PMID 31138702]
   is causally upstream of or within step 9 (gene expression) [mutant phenotype: PMID 31138702]
9. gene expression
   input: Bcl2l11 [PMID 31138702]
10. activity of Morrbid [mutant phenotype: PMID 31138702]
   is causally upstream of or within phosphatidylinositol 3-kinase/protein kinase B signal transduction [mutant phenotype: PMID 31138702]